Sulfur metabolism (SABIO-RK pathway)
Class: Energy Metabolism

1. Alcohol + 3'-Phosphoadenylyl sulfate <-> Adenosine 3',5'-bisphosphate + Alkyl sulfate
2. H2O + L-Cystathionine <-> Pyruvate + NH3 + L-Homocysteine
   dimethylpropiothetin dethiomethylase (EC 4.4.1.3): Arabidopsis thaliana At3g57050 (P53780); Bacillus sp.; Escherichia coli metB (P00935); Lactobacillus delbrueckii subsp. bulgaricus patC (Q8KVU4); Streptococcus anginosus lcd (Q8L0M8); Streptococcus gordonii lcd (Q8G9F6); Streptococcus mutans; Streptococcus oralis lcd (Q8G9F7); Streptococcus salivarius lcd (Q8G9F8); Streptococcus sobrinus lcd (Q8G9F5); Synechocystis sp. Q9ZHG9
   cysteine-S-conjugate beta-lyase (EC 4.4.1.13): Pelagibacter ubique metC (Q4FME3); Thermotoga maritima aar (Q9X0Z7); Wolbachia pipientis aar (Q73GL9)
   inhibitors (-): Aminoethoxyvinylglycine; Iodoacetamide; N-Ethylmaleimide
   cofactors: Pyridoxal phosphate
3. O-Succinyl-L-homoserine + Sulfide <-> Succinate + L-Homocysteine
4. O-Acetyl-L-serine + Sulfide <-> L-Cysteine + Acetate
   cystathionine beta-synthase (EC 4.2.1.22): Trypanosoma cruzi CBS5 (Q9BH24), CBS6 (Q9BKB2)
   cysteine synthase (EC 2.5.1.47): Aeropyrum pernix; Arabidopsis thaliana OASA1 (P47998), CYSD1 (Q9S6Z7), CYSC1 (Q9S757), CYSD2 (Q9SXS7); Escherichia coli cysM (P16703); Mimosa pudica; Solanum tuberosum PCAS-1 (Q76MX2), PCS-2-1 (Q9FS26), PCS-1 (Q9FS27), PCAS-2 (Q9FS29); Spinacia oleracea CYSK (P32260), Q00834, SAT1 (Q42588), CYSC (Q43153)
   cofactors: Pyridoxal phosphate
5. Acetyl-CoA + L-Homoserine <-> Coenzyme A + O-Acetyl-L-homoserine
   homoserine O-acetyltransferase (EC 2.3.1.31): Acinetobacter baylyi metXS (Q6FEQ3); Haemophilus influenzae metXA (P45131); Leptospira interrogans metXA (Q8F4I0); Saccharomyces cerevisiae MET2 (P08465)
6. Succinyl-CoA + L-Homoserine <-> Coenzyme A + O-Succinyl-L-homoserine
   homoserine O-succinyltransferase (EC 2.3.1.46): Acinetobacter baylyi metXS (Q6FEQ3); Escherichia coli metAS (P07623); Haemophilus influenzae metXA (P45131)
   Acyltransferases (EC 2.3.1): Schizosaccharomyces pombe cys2 (Q10341)
7. L-Serine + Acetyl-CoA <-> Coenzyme A + O-Acetyl-L-serine
   serine O-acetyltransferase (EC 2.3.1.30): Arabidopsis thaliana SAT3 (Q39218), SAT5 (Q42538), SAT1 (Q42588), SAT2 (Q8S895), SAT4 (Q8W2B8); Escherichia coli cysE (P0A9D4), cysE (P0A9D5), cysE (P0A9D6); Haemophilus influenzae cysE (P43886); Trypanosoma cruzi SAT (Q9BKB1)
   Acyltransferases (EC 2.3.1): Schizosaccharomyces pombe cys2 (Q10341)
   inhibitors (-): Cysteine; Glycine; L-Cysteine; S-Methyl-L-cysteine; desulfo-CoA
8. 3'-Phosphoadenylyl sulfate + Aniline <-> Adenosine 3',5'-bisphosphate + Benzenamine sulfate
9. Succinate + Cystathionine <-> L-Cysteine + O-Succinyl-L-homoserine
10. H2O + Cystathionine <-> Pyruvate + NH3 + L-Homocysteine
   dimethylpropiothetin dethiomethylase (EC 4.4.1.3): Bacillus subtilis metC (O31632), patB (Q08432)
   cystathionine gamma-lyase (EC 4.4.1.1): Streptococcus anginosus lcd (Q8L0M8)
   cofactors: Pyridoxal phosphate
11. ATP + Selenate <-> Diphosphate + Adenosine-5'-phosphoselenate
   sulfate adenylyltransferase (EC 2.7.7.4): Homo sapiens PAPSS1 (O43252); Spinacia oleracea
   cofactors: Mg2+
12. O2 + 2-Oxoglutarate + Taurine <-> CO2 + Succinate + Aminoacetaldehyde + Sulfite
   taurine dioxygenase (EC 1.14.11.17): Escherichia coli tauD (P37610)
13. H2O + O2 + 2 Sulfur <-> Hydrogen sulfide + Sulfite
14. H2O + O2 + Sulfur <-> Sulfite
15. Sulfite + Sulfur <-> Thiosulfate
16. Sulfur + Donor <-> Hydrogen sulfide + Oxidized donor
17. 4 H2O + O2 + 4 Sulfur <-> 2 H+ + 2 Hydrogen sulfide + 2 HSO3-
18. 2 H2O + OH- + Acceptor + Trithionate <-> Reduced acceptor + 3 HSO3-
19. H2O + Trithionate <-> 2 H+ + Sulfate + Thiosulfate
20. AMP + Sulfite + Acceptor <-> Adenylylsulfate + Reduced acceptor
21. 3 H2O + Hydrogen sulfide + Acceptor <-> Sulfite + Reduced acceptor
22. H2O + 2 Ferricytochrome c + Sulfite <-> Sulfate + 2 Ferrocytochrome c
   sulfite dehydrogenase (EC 1.8.2.1): Starkeya novella soxC (Q9LAH5)
23. 3 H2O + 6 Oxidized ferredoxin + Hydrogen sulfide <-> 6 Reduced ferredoxin + Sulfite
   sulfite reductase (ferredoxin) (EC 1.8.7.1): Zea mays SIR (O23813), FDX3 (P27788)
24. 3'-Phosphoadenylyl sulfate + Choline <-> Adenosine 3',5'-bisphosphate + Choline sulfate
25. 3'-Phosphoadenylyl sulfate + Phenol <-> Adenosine 3',5'-bisphosphate + Aryl sulfate
26. H2O + O2 + Methanethiol <-> H2O2 + Formaldehyde + Hydrogen sulfide
   methanethiol oxidase (EC 1.8.3.4): Homo sapiens SELENBP1 (Q13228); Hyphomicrobium sp. mtoX (A0A291P0C1); Mus musculus Selenbp1 (P17563)
27. Reduced thioredoxin + 3'-Phosphoadenylyl sulfate <-> H+ + Oxidized thioredoxin + Adenosine 3',5'-bisphosphate + Sulfite
28. Reduced thioredoxin + 3'-Phosphoadenylyl sulfate <-> Oxidized thioredoxin + Adenosine 3',5'-bisphosphate + Sulfite
29. 3'-Phosphoadenylyl sulfate + Chondroitin <-> Adenosine 3',5'-bisphosphate + Chondroitin 4-sulfate
   chondroitin 4-sulfotransferase (EC 2.8.2.5): Mus musculus Chst11 (Q9JME2); Rattus norvegicus Chst11 (P69478)
   activators (+): 1,4-Dithiothreitol; Protamine
30. 3'-Phosphoadenylyl sulfate + Estrone <-> Adenosine 3',5'-bisphosphate + Estrone 3-sulfate
   estrone sulfotransferase (EC 2.8.2.4): Cavia porcellus SULT1E1 (P49887); Homo sapiens SULT1E1 (P49888)
31. S,S-Dimethyl-beta-propiothetin <-> Acrylate + Dimethyl sulfide
32. Cytochrome c3 + Thiosulfate <-> Hydrogen sulfide + Reduced cytochrome c3 + Sulfite
33. AMP + Oxidized glutathione + Sulfite <-> Adenylylsulfate + 2 Reduced glutathione
   adenylyl-sulfate reductase (glutathione) (EC 1.8.4.9): Lemna minor lapr (Q9SCA0)
   inhibitors (-): AMP
34. H2O + 2 Cytochrome c + Sulfite <-> 2 H+ + Sulfate + 2 Reduced cytochrome c
   sulfite oxidase (EC 1.8.3.1): Homo sapiens SUOX (P51687)
   sulfite dehydrogenase (EC 1.8.2.1): Starkeya novella
35. ATP + Arsenate <-> Diphosphate + Adenylylarsenate
   sulfate adenylyltransferase (EC 2.7.7.4): Homo sapiens PAPSS1 (O43252)
36. ATP + Chromate <-> Diphosphate + Adenylylchromate
   sulfate adenylyltransferase (EC 2.7.7.4): Homo sapiens PAPSS1 (O43252)
37. ATP + Molybdate <-> Diphosphate + Adenylylmolybdate
   sulfate adenylyltransferase (EC 2.7.7.4): Homo sapiens PAPSS1 (O43252); Penicillium chrysogenum met3 (Q12650); Spinacia oleracea
   inhibitors (-): Adenosine 3',5'-bisphosphate; Adenylylsulfate; Chlorate; Fluorosulfite; NAD+; Nitrate; Perchlorate; Thiosulfate; beta-Fluoro-ADP; beta-Methylene adenylylsulfate
   cofactors: Mg2+
38. ATP + Tungstate <-> Diphosphate + Adenylyltungstate
   sulfate adenylyltransferase (EC 2.7.7.4): Homo sapiens PAPSS1 (O43252)
39. H2O + Homocysteine <-> NH3 + 2-Oxobutyrate + Hydrogen sulfide
   methionine gamma-lyase (EC 4.4.1.11): Entamoeba histolytica metg (Q86D27), metg (Q86D28)
40. Cyanide + Thiosulfate <-> Sulfite + Thiocyanate
   thiosulfate sulfurtransferase (EC 2.8.1.1): Arabidopsis thaliana STR1 (O64530), STR2 (Q24JL3), STR16 (Q39129), STR18 (Q9FKW8); Escherichia coli pspE (P23857); Homo sapiens; Mus musculus Tst (P52196); Rattus norvegicus Tst (P24329), Mpst (P97532)
   activators (+): Cysteine
   inhibitors (-): NaCl; Sodium sulfate
41. 2 Thiosulfate + Decylubiquinone <-> Tetrathionate + Decylubiquinol
42. O2 + Reduced FMN + Alkanesulfonate <-> H2O + Aldehyde + Riboflavin-5-phosphate + Sulfite
43. H2O + O2 + S-Sulfanylglutathione <-> 2 H+ + Reduced glutathione + Sulfite
   sulfur dioxygenase (EC 1.13.11.18): Homo sapiens
44. H2O + L-Homocysteine <-> NH3 + 2-Oxobutyrate + Hydrogen sulfide
   cystathionine gamma-lyase (EC 4.4.1.1): Homo sapiens CTH (P32929)
   homocysteine desulfhydrase (EC 4.4.1.2): Bacillus subtilis mccB (O05394)
   cofactors: Pyridoxal phosphate
45. Hydrogen sulfide + O-Acetyl-L-serine <-> L-Cysteine + Acetate
   cysteine synthase (EC 2.5.1.47): Aeropyrum pernix cysO (Q9YBL2); Arabidopsis thaliana DES1 (F4K5T2); Bacillus subtilis mccA (O05393), cysK (P37887); Caenorhabditis elegans cysl-3 (O01592), cysl-2 (O45679), cysl-1 (Q93244); Escherichia coli cysK (P0ABK5), cysK (P0ABK6), cysM (P16703); Leucaena leucocephala Cy-OAS-TL (W5S3I4); Salmonella typhimurium cysK (P0A1E3), cysM (P29848); Schizosaccharomyces pombe cys11 (O59701); Spinacia oleracea CYSK (P32260), Q00834, CYSC (Q43153); Thermus thermophilus TTHA0347 (Q5SLE6)
   inhibitors (-): Thiocyanate
   cofactors: Pyridoxal phosphate; Pyrodoxal 5'-phosphate
46. H2O + O2 + Sulfite <-> Sulfate + H2O2
47. 3 H2O + 3 NADP+ + Hydrogen sulfide <-> H+ + 3 NADPH + Sulfite
48. ATP + Sulfate <-> Diphosphate + Adenylylsulfate
   sulfate adenylyltransferase (EC 2.7.7.4): Escherichia coli cysD (P21156), cysN (P23845); Homo sapiens PAPSS1 (O43252); Penicillium chrysogenum met3 (Q12650); Saccharomyces cerevisiae; Spinacia oleracea
   inhibitors (-): ADP; AMP; Adenosine 3',5'-bisphosphate; Adenosine 5'-monosulfate; Adenosine 5'-phosphoramidate; Chlorate; NAD+; beta-Fluoro-ADP; beta-Methylene adenylylsulfate
   cofactors: Mg2+
49. ADP + Sulfate <-> Phosphate + Adenylylsulfate
50. ATP + Adenylylsulfate <-> ADP + 3'-Phosphoadenylyl sulfate
   adenylyl-sulfate kinase (EC 2.7.1.25): Arabidopsis thaliana APK2 (O49196), APK1 (Q43295), APK4 (Q84JF0), APK3 (Q9SRW7); Homo sapiens PAPSS1 (O43252)
51. H2O + Adenylylsulfate <-> AMP + Sulfate
   adenylylsulfatase (EC 3.6.2.1): Bos taurus
52. H2O + 3'-Phosphoadenylyl sulfate <-> Phosphate + Adenylylsulfate
   3'(2'),5'-bisphosphate nucleotidase (EC 3.1.3.7): Rattus norvegicus Bpnt1 (Q9Z1N4)
   cofactors: Mg2+
53. H2O + 3'-Phosphoadenylyl sulfate <-> Adenosine 3',5'-bisphosphate + Sulfate
54. ATP + Phosphate <-> ADP + Diphosphate
   sulfate adenylyltransferase (EC 2.7.7.4): Homo sapiens PAPSS1 (O43252); Spinacia oleracea
   cofactors: Mg2+